Reaction: NADH (MNXM10) + CO2 (MNXM13) + 2-oxopentanoate (MNXM4302) = 3-ethylmalate (MNXM4331) + NAD(+) (MNXM8)
Mass and charge balanced.
Compounds:
- NADH (MNXM10; chebi:57945), C21H27N7O14P2, charge -2, SMILES NC(=O)C1=CN([C@@H]2O[C@H](COP(=O)([O-])OP(=O)([O-])OC[C@H]3O[C@@H](N4C=NC5=C4N=CN=C5N)[C@H](O)[C@@H]3O)[C@@H](O)[C@H]2O)C=CC1
- CO2 (MNXM13; chebi:16526), CO2, charge 0, SMILES O=C=O
- 2-oxopentanoate (MNXM4302; chebi:28644), C5H7O3, charge -1, SMILES CCCC(=O)C(=O)[O-]
- 3-ethylmalate (MNXM4331; chebi:57425), C6H8O5, charge -2, SMILES CCC(C(=O)[O-])C(O)C(=O)[O-]
- NAD(+) (MNXM8; chebi:57540), C21H26N7O14P2, charge -1, SMILES NC(=O)C1=CC=C[N+]([C@@H]2O[C@H](COP(=O)([O-])OP(=O)([O-])OC[C@H]3O[C@@H](N4C=NC5=C4N=CN=C5N)[C@H](O)[C@@H]3O)[C@@H](O)[C@H]2O)=C1

The same reaction in each source database:
- MetaCyc: 3-ethylmalate + NAD+ => 2-oxovalerate + CO2 + NADH
- ModelSEED: NAD + 3-Ethylmalate = NADH + CO2 + 2-Oxovalerate

Names: 3-isopropylmalate dehydrogenase
EC numbers: 1.1.1.85 (3-isopropylmalate dehydrogenase)
Source identifiers: MetaCyc RXN-14986, ModelSEED rxn46241
MetaNetX MNXR119052
